Drug: Octabenzone (USAN)
KEGG drug D00441

Properties:
  Formula: C21H26O3
  Exact mass: 326.1882
  Mol weight: 326.43

Efficacy:
  Ultraviolet screen

Cross-references:
  CAS: 1843-05-6
  PubChem: 7847507
  LigandBox: D00441
  J-GLOBAL: J7.792E
